One lipid class, from SwissLipids.
SMILES: CCCCCCCCCCCCC\C=C\[C@@H](O)[C@H](CO)NC(=O)[*]OC(=O)CCCCCCC\C=C/C\C=C/CCCCC

The entry described above is N-acyl (9Z,12Z)-octadecadienoate octadecasphin-4E-enine.